MOT3 (SGD:S000004674)
Organism: Saccharomyces cerevisiae S288C
Type: Gene Ontology causal activity model

Annotated activities:
- MOT3 has DNA-binding transcription factor activity, RNA polymerase II-specific; input AQY1 [PMID 23435728]
- MOT3 has DNA-binding transcription factor activity, RNA polymerase II-specific; input SIP18 [PMID 23435728]
- MOT3 has DNA-binding transcription factor activity, RNA polymerase II-specific; input GRE1 [PMID 23435728]
- MOT3 has RNA polymerase II cis-regulatory region sequence-specific DNA binding; input ANB1 [PMID 10982825]
- MOT3 has RNA polymerase II cis-regulatory region sequence-specific DNA binding [PMID 9611199]
- MOT3 has RNA polymerase II-specific DNA-binding transcription factor binding; input ECM22 [PMID 16783004]
- MOT3 has RNA polymerase II-specific DNA-binding transcription factor binding [PMID 14665463]
- MOT3 acts in positive regulation of transcription by RNA polymerase II [PMID 11292809]
- MOT3 acts in negative regulation of transcription by RNA polymerase II [PMID 12145211]
- MOT3 acts in positive regulation of transcription by RNA polymerase II (input YHR022C) [PMID 23435728]
- MOT3 acts in positive regulation of transcription by RNA polymerase II (input SIP18) [PMID 23435728]
- MOT3 acts in negative regulation of ergosterol biosynthetic process [PMID 12145211]
- MOT3 acts in positive regulation of transcription by RNA polymerase II (input YHR140W) [PMID 23435728]
- MOT3 acts in negative regulation of transcription by RNA polymerase II (part of cellular hyperosmotic response) [PMID 21299653]
- MOT3 acts in negative regulation of ergosterol biosynthetic process (part of cellular hyperosmotic response) [PMID 21299653]
- MOT3 acts in positive regulation of transcription by RNA polymerase II (input SPS100) [PMID 23435728]
- MOT3 acts in positive regulation of transcription by RNA polymerase II (part of cellular response to osmotic stress) [PMID 23435728]
- MOT3 acts in negative regulation of transcription by RNA polymerase II (input ANB1) [PMID 10982825]
- MOT3 has zinc ion binding [PMID 30358795]
Other statements:
- MOT3 (located in cytosol) [PMID 22932476]
- MOT3 (located in nucleus) [PMID 22932476]